Purine synthesis in an organism that the file does not name
Subsystem of Published model iMP429_fixed, a genome-scale metabolic model of an organism that the file does not name. It holds 3 reactions and 4 genes.
The model file names no subsystems; reactions are grouped by the subsystem or pathway that their identifiers have in BiGG, VMH, KEGG or MetaCyc, so a group may be only a fragment of its pathway.

1. phosphoribosylaminoimidazole carboxylase
   5-amino-1-(5-phospho-D-ribosyl)imidazole + CO2 -> 5-amino-1-(5-phospho-D-ribosyl)imidazole-4-carboxylate + H+  (cytosol)
   Genes: stu0041 and stu0042

2. phosphoribosylaminoimidazolesuccinocarboxamide synthase
   5-amino-1-(5-phospho-D-ribosyl)imidazole-4-carboxylate + L-Aspartate + ATP(4-) <-> (S)-2-[5-Amino-1-(5-phospho-D-ribosyl)imidazole-4-carboxamido]succinate + ADP + H+ + phosphate  (cytosol)
   Genes: stu0030

3. phosphoribosylglycinamide synthetase
   ATP(4-) + Glycine + 5-Phospho-beta-D-ribosylamine -> ADP + N1-(5-Phospho-D-ribosyl)glycinamide + H+ + phosphate  (cytosol)
   Genes: stu0040